Organism: Homo sapiens
Source: DIANA-TarBase

Experimentally supported targets (36):
- ADGRL2 (adhesion G protein-coupled receptor L2)
- CDC50A (cell division cycle 50 P4-ATPase accessory subunit A)
- CDKN2AIP (CDKN2A interacting protein)
- CLDND1 (claudin domain containing 1)
- CRIM1 (cysteine rich transmembrane BMP regulator 1)
- EIF3M (eukaryotic translation initiation factor 3 subunit M)
- H3-3B (H3.3 histone B)
- IPO7 (importin 7)
- KLC1 (kinesin light chain 1)
- LY75 (lymphocyte antigen 75)
- NECAP1 (NECAP endocytosis associated 1)
- NSMAF (neutral sphingomyelinase activation associated factor)
- NUFIP2 (nuclear FMR1 interacting protein 2)
- PAM (peptidylglycine alpha-amidating monooxygenase)
- PANK3 (pantothenate kinase 3)
- PLS1 (plastin 1)
- PPFIA1 (PPFI scaffold protein A1)
- PPM1L (protein phosphatase, Mg2+/Mn2+ dependent 1L)
- PSMB5 (proteasome 20S subunit beta 5)
- PTK2 (protein tyrosine kinase 2)
- RAB14 (RAB14, member RAS oncogene family)
- RTRAF (RNA transcription, translation and transport factor)
- RUFY2 (RUN and FYVE domain containing 2)
- SERPINA3 (serpin family A member 3)
- SGCB (sarcoglycan beta)
- SKI (SKI proto-oncogene)
- SNX9 (sorting nexin 9)
- SPINK1 (serine peptidase inhibitor Kazal type 1)
- STT3B (STT3 oligosaccharyltransferase complex catalytic subunit B)
- SYPL1 (synaptophysin like 1)
- TACC1 (transforming acidic coiled-coil containing protein 1)
- TMEM167B (transmembrane protein 167B)
- TRAPPC10 (trafficking protein particle complex subunit 10)
- TRAPPC2 (trafficking protein particle complex subunit 2)
- WAPL (WAPL cohesin release factor)
- YIPF2 (Yip1 domain family member 2)

microRNA: hsa-miR-548ab
